RPL2A (SGD:S000002104)
GO-CAM causal activity model. Organism: Saccharomyces cerevisiae S288C.

Annotated activities:
- RPL2A acts in cytoplasmic translation [direct assay: PMID 18782943]
- RPL2A has structural constituent of ribosome [direct assay: PMID 18782943]
Other statements:
- RPL2A (part of cytosolic large ribosomal subunit) [direct assay: PMID 18782943]